A KEGG ortholog group

Functional classification
* KEGG Orthology (KO) > Not Included in Pathway or Brite > Unclassified: metabolism > Enzymes with EC numbers
* Enzymes > 4. Lyases > 4.2  Carbon-oxygen lyases > 4.2.3  Acting on phosphates > 4.2.3.98  this ortholog

Name of this ortholog: (+)-T-muurolol synthase
KEGG ortholog K21979
EC: 4.2.3.98

References
* Hu Y et al. Genome mining in Streptomyces clavuligerus: expression and biochemical characterization of two new cryptic sesquiterpene synthases. Chem Biol 18:32-7 (2011) doi:10.1016/j.chembiol.2010.11.008
